MNXR160561: Phosphatidyl glycerol(plasmodium)transport

Reaction: Phosphatidyl glycerol(plasmodium) [side 1] = Phosphatidyl glycerol(plasmodium) [side 2]
Mass and charge balanced. Transport between compartments.
Compounds:
- Phosphatidyl glycerol(plasmodium) (MNXM1093950; biggM:pglyc_pf_16_0_18_1)

The same reaction in each source database:
- BiGG PGLYCpftm (Phosphatidyl glycerol(plasmodium)transport): Phosphatidyl glycerol(plasmodium) [mitochondrion] = Phosphatidyl glycerol(plasmodium) [cytosol]
